# T+B+Severe combined immunodeficiencies (SCIDs)
KEGG disease H01244
Category: Primary immunodeficiency

Recently, several groups reported a novel clinical and immunological phenotype of T+B+NK+SCID (severe combined immunodeficiencies) associated with recessive RAG1 hypomorphic mutations. The immunological phenotype consists of the oligoclonal expansion of TCR-gamma/delta T cells combined with TCR-alpha/beta T cell lymphopenia. The clinical phenotype consists of severe, disseminated cytomegalovirus (CMV) infection and autoimmune blood cell manifestations.

Genes:
* RAG-1 (recombination activating 1)

Networks:
* Double-strand break repair (nt06506)

Parent group:
* Disorders of adaptive immunity
* Primary immunodeficiency disease

Classification:
* Human diseases in ICD-11 classification > 04 Diseases of the immune system > Primary immunodeficiencies > 4A01  Primary immunodeficiencies due to disorders of adaptive immunity
* Pathway-based classification of diseases > Replication, repair and transcription > nt06506  Double-strand break repair

Cross-references:
* ICD-11: 4A01.10
* MeSH: C563311
* OMIM: 609889

References:
* de Villartay JP et al. A novel immunodeficiency associated with hypomorphic RAG1 mutations and CMV infection. J Clin Invest 115:3291-9 (2005) doi:10.1172/JCI25178
* Pasic S et al. Recombinase-activating gene 1 immunodeficiency: different immunological phenotypes in three siblings. Acta Paediatr 98:1062-4 (2009) doi:10.1111/j.1651-2227.2009.01250.x
* Ehl S et al. A variant of SCID with specific immune responses and predominance of gamma delta T cells. J Clin Invest 115:3140-8 (2005) doi:10.1172/JCI25221
